Pathway figure: p38G Mitogen-Activated Protein Kinase Is a Key Regulator in Skeletal Muscle Metabolic Adaptation in Mice
Paper: p38γ Mitogen-Activated Protein Kinase Is a Key Regulator in Skeletal Muscle Metabolic Adaptation in Mice. Andrew R. Pogozelski, et al. PLoS One. 2009;4(11):e7934. PMC2775956, Figure 5
Text mining of the figure suggests these Homo sapiens genes: NFATC2, PPARGC1A, NFATC1, NFAT5, NFATC3, NFATC4

Caption: This is a schematic presentation of a hypothetical model for endurance exercise-induced signaling/transcriptional control of skeletal muscle adaptation. Endurance exercise on one hand induces activation of the Ca2+-dependent calcineurin (CnA)-NFAT pathway in control of fiber-type transformation and on the other hand activates p38γ, which promotes PGC-1α activity and expression in control of mitochondrial biogenesis and angiogenesis.
